Schematic process of the SARS-CoV-2’s internalization, proliferation in the cell, and influence on RAS
Central Nervous System Manifestations Associated with COVID-19. Afshin A. Divani, et al. Curr Neurol Neurosci Rep. 2020;20(12):60. PMC7599061, F1

Schematic process of the SARS-CoV-2’s internalization, proliferation in the cell, and influence on RAS. Endocytosis of SARS-CoV-2 occurs when the viral S glycoprotein binds to ACE2, with the help of TMPRSS2 and Cat B and Cat L. Viral gene expression is done in the nucleus. SARS-CoV-2 causes mitochondrial dysfunction and downregulates ACE2, which in turn under-activates the RAS alternative pathway (ACE2-Ang-(1-7)-Mas). Consequently, under-activation of the alternative axis brings about over-activation of the classical RAS pathway (ACE-Ang II-AT1R). The resultant imbalance in neuroinflammation, oxidative stress, thrombotic response, and vasodilation can be involved in the pathophysiology of CNS manifestations associated with COVID-19. Abbreviations: SARS-CoV-2: severe acute respiratory syndrome coronavirus 2, RAS: renin-angiotensin system, ACE2: angiotensin-converting enzyme 2, TMPRSS2: Transmembrane protease, serine 2, Cat B: Cathepsin B, Cat L: Cathepsin L, Ang: angiotensin, Mas: Mas receptor, AT1R: angiotensin 1 receptor

Automatic matches of the figure's words to Homo sapiens gene names (unchecked): AGT, ACE, ACE2, TMPRSS2, CAT
